Increase, Oxidative Stress leads to Neuroinflammation
Key event relationship 3252, AOP-Wiki
Upstream event: Increase, Oxidative Stress
Downstream event: Neuroinflammation

Part of:
- Binding and activation of GPER leading to learning and memory impairments (AOP 535)